7-cyano-7-deazaguanine biosynthesis in Methanococcus maripaludis (strain DSM 14266 / JCM 13030 / NBRC 101832 / S2 / LL)

Class: Purine metabolism

Member: 7-cyano-7-deazaguanine synthase, gene queC (MMP0226), UniProt Q6M0P3, EC 6.3.4.20
  7-carboxy-7-carbaguanine + NH4(+) + 2 ATP => 7-cyano-7-carbaguanine + 2 AMP + 2 diphosphate + 2 H(+) [RHEA:27982]
  7-carboxy-7-carbaguanine + ATP + H(+) => 7-carboxyadenylyl-7-carbaguanine + diphosphate [RHEA:85175]
  7-carboxyadenylyl-7-carbaguanine + NH4(+) => 7-amido-7-carbaguanine + AMP + 2 H(+) [RHEA:85179]
  7-amido-7-carbaguanine + ATP => 7-iminomethyladenylyl-7-carbaguanine + diphosphate [RHEA:85183]
  7-iminomethyladenylyl-7-carbaguanine => 7-cyano-7-carbaguanine + AMP + H(+) [RHEA:85187]
  Cofactors: Zn(2+)
  Evidence for the pathway: by sequence model
